One subsystem of iSbBS512_1146, a genome-scale metabolic model of Shigella boydii CDC 3083-94: 37 reactions and 28 genes.

reaction | equation | compartment | EC | gene rule | PMID
D-alanine-D-alanine dipeptidase | D-Alanyl-D-alanine + H2O → 2 D-Alanine | cytosol | 3.4.13.22 | ddpX [SbBS512_E1751] | -
Murein D,D-endopeptidase (murein3px4p) (periplasm) | H2O + Two disacharide linked murein units, tripeptide crosslinked tetrapeptide (A2pm->D-ala) (middle of chain) → Two linked disacharide tetrapeptide and tripeptide murein units (uncrosslinked, middle of chain) | periplasm | - | dacB [SbBS512_E3588] or mepA [SbBS512_E2706] or pbpG [SbBS512_E0838] | -
Murein lytic transglycosylase (murein4p3p) (periplasm) | Two linked disacharide tetrapeptide and tripeptide murein units (uncrosslinked, middle of chain) → N-Acetyl-D-glucosamine(anhydrous)N-Acetylmuramyl-tripeptide + N-Acetyl-D-glucosamine(anhydrous)N-Acetylmuramyl-tetrapeptide | periplasm | - | mltE [SbBS512_E1351] or SbBS512_E2924 or mltC [SbBS512_E3396] or slt [SbBS512_E4940] or mltA [SbBS512_E3057] or mltB [SbBS512_E3176] | -
N-Acetyl-D-glucosamine(anhydrous)N-Acetylmuramyl-tripeptide amidase (periplasm) | N-Acetyl-D-glucosamine(anhydrous)N-Acetylmuramyl-tripeptide + H2O → L-alanine-D-glutamate-meso-2,6-diaminoheptanedioate + N-Acetyl-D-glucosamine(anhydrous)N-Acetylmuramic acid | periplasm | - | amiA [SbBS512_E2807] or amiC [SbBS512_E3045] or amiB [SbBS512_E4700] | -
Tripeptide (LalaDgluMdap) transport via ABC system (periplasm) | L-alanine-D-glutamate-meso-2,6-diaminoheptanedioate [periplasm] + ATP [cytosol] + H2O [cytosol] → L-alanine-D-glutamate-meso-2,6-diaminoheptanedioate [cytosol] + ADP [cytosol] + H+ [cytosol] + Phosphate [cytosol] | several | - | mppA [SbBS512_E1569] and oppB [SbBS512_E1413] and oppC [SbBS512_E1414] and oppD [SbBS512_E1415] and oppF [SbBS512_E1416] | -
L-alanyl-gamma-D-glutamyl-meso-diaminopimelate hydrolase | L-alanine-D-glutamate-meso-2,6-diaminoheptanedioate + H2O → Meso-2,6-Diaminoheptanedioate + L-alanine-D-glutamate | cytosol | - | SbBS512_E1558 | -
L-alanyl-gamma-glutamate epimerase | L-alanine-D-glutamate ⇌ L-alanine-L-glutamate | cytosol | 5.1.1.20 | SbBS512_E1559 | -
L-alanyl-gamma-L-glutamate peptidase | L-alanine-L-glutamate + H2O → L-Alanine + L-Glutamate | cytosol | 3.4.13.18 | pepD [SbBS512_E0234] | -
UDP-N-acetylmuramate:L-alanyl-gamma-D-glutamyl-meso-diaminopimelate ligase | L-alanine-D-glutamate-meso-2,6-diaminoheptanedioate + ATP + UDP-N-acetylmuramate → ADP + H+ + Phosphate + UDP-N-acetylmuramoyl-L-alanyl-D-gamma-glutamyl-meso-2,6-diaminopimelate | cytosol | - | mpl [SbBS512_E4851] | -
GlcNAc-anhMurNAc transport in via proton symport (periplasm) | N-Acetyl-D-glucosamine(anhydrous)N-Acetylmuramic acid [periplasm] + H+ [periplasm] → N-Acetyl-D-glucosamine(anhydrous)N-Acetylmuramic acid [cytosol] + H+ [cytosol] | several | - | SbBS512_E0355 | -
N-Acetyl-D-glucosamine(anhydrous)N-Acetylmuramyl beta -1,4-N-acetylglucosaminidase | N-Acetyl-D-glucosamine(anhydrous)N-Acetylmuramic acid + H2O → N-Acetyl-D-glucosamine + 1,6-anhydrous-N-Acetylmuramate | cytosol | - | nagZ [SbBS512_E2216] | -
1,6-anhydrous-N-Acetylmuramate kinase | 1,6-anhydrous-N-Acetylmuramate + ATP + H2O → N-acetylmuramate 6-phosphate + ADP + H+ | cytosol | - | anmK [SbBS512_E1832] | -
GlcNAc-anhMurNAc tripeptide transport in via proton symport (periplasm) | N-Acetyl-D-glucosamine(anhydrous)N-Acetylmuramyl-tripeptide [periplasm] + H+ [periplasm] → N-Acetyl-D-glucosamine(anhydrous)N-Acetylmuramyl-tripeptide [cytosol] + H+ [cytosol] | several | - | SbBS512_E0355 | -
N-Acetyl-D-glucosamine(anhydrous)N-Acetylmuramyl-tripeptide amidase | N-Acetyl-D-glucosamine(anhydrous)N-Acetylmuramyl-tripeptide + H2O → L-alanine-D-glutamate-meso-2,6-diaminoheptanedioate + N-Acetyl-D-glucosamine(anhydrous)N-Acetylmuramic acid | cytosol | - | ampD [SbBS512_E0103] | -
N-Acetyl-D-glucosamine(anhydrous)N-Acetylmuramyl-tripeptide beta -1,4-N-acetylglucosaminidase | N-Acetyl-D-glucosamine(anhydrous)N-Acetylmuramyl-tripeptide + H2O → N-Acetyl-D-glucosamine + 1,6-anhydrous-N-Acetylmuramyl-tripeptide | cytosol | - | nagZ [SbBS512_E2216] | -
Anhydrous-N-Acetylmuramyl-tripeptide amidase | 1,6-anhydrous-N-Acetylmuramyl-tripeptide + H2O → L-alanine-D-glutamate-meso-2,6-diaminoheptanedioate + 1,6-anhydrous-N-Acetylmuramate | cytosol | - | ampD [SbBS512_E0103] | -
GlcNAc-anhMurNAc tetrapeptide transport in via proton symport (periplasm) | N-Acetyl-D-glucosamine(anhydrous)N-Acetylmuramyl-tetrapeptide [periplasm] + H+ [periplasm] → N-Acetyl-D-glucosamine(anhydrous)N-Acetylmuramyl-tetrapeptide [cytosol] + H+ [cytosol] | several | - | SbBS512_E0355 | -
N-Acetyl-D-glucosamine(anhydrous)N-Acetylmuramyl-tetrapeptide amidase | N-Acetyl-D-glucosamine(anhydrous)N-Acetylmuramyl-tetrapeptide + H2O → L-alanine-D-glutamate-meso-2,6-diaminoheptanedioate-D-alanine + N-Acetyl-D-glucosamine(anhydrous)N-Acetylmuramic acid | cytosol | - | ampD [SbBS512_E0103] | -
Tetrapeptide L,D-carboxypeptidase | L-alanine-D-glutamate-meso-2,6-diaminoheptanedioate-D-alanine + H2O → L-alanine-D-glutamate-meso-2,6-diaminoheptanedioate + D-Alanine | cytosol | - | ldcA [SbBS512_E1350] | -
UDP-N-acetylmuramate:L-alanyl-gamma-D-glutamyl-meso-diaminopimelate-D-alanine ligase | L-alanine-D-glutamate-meso-2,6-diaminoheptanedioate-D-alanine + ATP + UDP-N-acetylmuramate → ADP + H+ + Phosphate + UDP-N-acetylmuramoyl-L-alanyl-D-gamma-glutamyl-meso-2,6-diaminopimelate-D-alanine | cytosol | - | mpl [SbBS512_E4851] | -
UDP-N-acetylmuramoyl-L-alanyl-D-gamma-glutamyl-meso-2,6-diaminopimelate-D-alanine L,D-carboxypeptidase | H2O + UDP-N-acetylmuramoyl-L-alanyl-D-gamma-glutamyl-meso-2,6-diaminopimelate-D-alanine → D-Alanine + UDP-N-acetylmuramoyl-L-alanyl-D-gamma-glutamyl-meso-2,6-diaminopimelate | cytosol | - | ldcA [SbBS512_E1350] | -
N-Acetyl-D-glucosamine(anhydrous)N-Acetylmuramyl-tetrapeptide L,D-carboxypeptidase | N-Acetyl-D-glucosamine(anhydrous)N-Acetylmuramyl-tetrapeptide + H2O → D-Alanine + N-Acetyl-D-glucosamine(anhydrous)N-Acetylmuramyl-tripeptide | cytosol | - | ldcA [SbBS512_E1350] | -
N-Acetyl-D-glucosamine(anhydrous)N-Acetylmuramyl-tetrapeptide beta -1,4-N-acetylglucosaminidase | N-Acetyl-D-glucosamine(anhydrous)N-Acetylmuramyl-tetrapeptide + H2O → N-Acetyl-D-glucosamine + 1,6-anhydrous-N-Acetylmuramyl-tetrapeptide | cytosol | - | nagZ [SbBS512_E2216] | -
Anhydrous-N-Acetylmuramyl-tetrapeptide amidase | 1,6-anhydrous-N-Acetylmuramyl-tetrapeptide + H2O → L-alanine-D-glutamate-meso-2,6-diaminoheptanedioate-D-alanine + 1,6-anhydrous-N-Acetylmuramate | cytosol | - | ampD [SbBS512_E0103] | -
Anhydrous-N-Acetylmuramyl-tetrapeptide L,D-carboxypeptidase | 1,6-anhydrous-N-Acetylmuramyl-tetrapeptide + H2O → D-Alanine + 1,6-anhydrous-N-Acetylmuramyl-tripeptide | cytosol | - | ldcA [SbBS512_E1350] | -
N-Acetyl-D-glucosamine(anhydrous)N-Acetylmuramyl-tetrapeptide amidase (periplasm) | N-Acetyl-D-glucosamine(anhydrous)N-Acetylmuramyl-tetrapeptide + H2O → L-alanine-D-glutamate-meso-2,6-diaminoheptanedioate-D-alanine + N-Acetyl-D-glucosamine(anhydrous)N-Acetylmuramic acid | periplasm | - | amiA [SbBS512_E2807] or amiC [SbBS512_E3045] or amiB [SbBS512_E4700] | -
Tetrapeptide L,D-carboxypeptidase (periplasm) | L-alanine-D-glutamate-meso-2,6-diaminoheptanedioate-D-alanine + H2O → L-alanine-D-glutamate-meso-2,6-diaminoheptanedioate + D-Alanine | periplasm | - | - | -
Tetrapeptide (LalaDgluMdapDala) transport via ABC system (periplasm) | L-alanine-D-glutamate-meso-2,6-diaminoheptanedioate-D-alanine [periplasm] + ATP [cytosol] + H2O [cytosol] → L-alanine-D-glutamate-meso-2,6-diaminoheptanedioate-D-alanine [cytosol] + ADP [cytosol] + H+ [cytosol] + Phosphate [cytosol] | several | - | oppA [SbBS512_E1412] and oppB [SbBS512_E1413] and oppC [SbBS512_E1414] and oppD [SbBS512_E1415] and oppF [SbBS512_E1416] | -
N-Acetyl-D-glucosamine(anhydrous)N-Acetylmuramyl-tetrapeptide L,D-carboxypeptidase (periplasmic) | N-Acetyl-D-glucosamine(anhydrous)N-Acetylmuramyl-tetrapeptide + H2O → D-Alanine + N-Acetyl-D-glucosamine(anhydrous)N-Acetylmuramyl-tripeptide | periplasm | - | - | -
Murein D,D-endopeptidase (murein5px4p) (periplasm) | H2O + Two disacharide linked murein units, pentapeptide crosslinked tetrapeptide (A2pm->D-ala) (middle of chain) → Two linked disacharide pentapeptide and tetrapeptide murein units (uncrosslinked, middle of chain) | periplasm | - | dacB [SbBS512_E3588] or mepA [SbBS512_E2706] or pbpG [SbBS512_E0838] | -
Murein D,D-endopeptidase (murein4px4px4p) (periplasm) | H2O + Three disacharide linked murein units (tetrapeptide crosslinked tetrapeptide (A2pm->D-ala) & tetrapeptide corsslinked tetrapeptide (A2pm->D-ala)) (middle of chain) → Three disacharide linked murein units (tetrapeptide crosslinked tetrapeptide (A2pm->D-ala), one uncrosslinked tetrapaptide) (middle of chain) | periplasm | - | dacB [SbBS512_E3588] or mepA [SbBS512_E2706] or pbpG [SbBS512_E0838] | -
Murein lytic transglycosylase (murein4px4p4p) (periplasm) | Three disacharide linked murein units (tetrapeptide crosslinked tetrapeptide (A2pm->D-ala), one uncrosslinked tetrapaptide) (middle of chain) → N-Acetyl-D-glucosamine(anhydrous)N-Acetylmuramyl-tetrapeptide + Two disacharide linked murein units, tetrapeptide corsslinked tetrapeptide (A2pm->D-ala) (middle of chain) | periplasm | - | mltB [SbBS512_E3176] or mltE [SbBS512_E1351] or mltC [SbBS512_E3396] or SbBS512_E2924 or slt [SbBS512_E4940] or mltA [SbBS512_E3057] | -
Murein D,D-endopeptidase (murein4px4p) (periplasm) | H2O + Two disacharide linked murein units, tetrapeptide corsslinked tetrapeptide (A2pm->D-ala) (middle of chain) → Two linked disacharide tetrapeptide murein units (uncrosslinked, middle of chain) | periplasm | - | dacB [SbBS512_E3588] or mepA [SbBS512_E2706] or pbpG [SbBS512_E0838] | -
Murein lytic transglycosylase (murein4p4p) (periplasm) | Two linked disacharide tetrapeptide murein units (uncrosslinked, middle of chain) → 2 N-Acetyl-D-glucosamine(anhydrous)N-Acetylmuramyl-tetrapeptide | periplasm | - | SbBS512_E2924 or mltC [SbBS512_E3396] or slt [SbBS512_E4940] or mltA [SbBS512_E3057] or mltB [SbBS512_E3176] or mltE [SbBS512_E1351] | -
Murein L,D-endopeptidase (murein3px3p) (periplasm) | H2O + Two disacharide linked murein units, tripeptide crosslinked tripeptide (A2pm->A2pm) (middle of chain) → Two linked disacharide tripeptide murein units (uncrosslinked, middle of chain) | periplasm | - | - | -
Murein lytic transglycosylase (murein3p3p) (periplasm) | Two linked disacharide tripeptide murein units (uncrosslinked, middle of chain) → 2 N-Acetyl-D-glucosamine(anhydrous)N-Acetylmuramyl-tripeptide | periplasm | - | mltE [SbBS512_E1351] or mltC [SbBS512_E3396] or SbBS512_E2924 or slt [SbBS512_E4940] or mltA [SbBS512_E3057] or mltB [SbBS512_E3176] | -
Murein L,D-endopeptidase (murein5px3p) (periplasm) | H2O + Two disacharide linked murein units, pentapeptide corsslinked tripeptide (A2pm->A2pm) (middle of chain) → Two linked disacharide pentapeptide and tripeptide murein units (uncrosslinked, middle of chain) | periplasm | - | - | -

Genes: mppA, oppB, oppC, oppD, oppF, ldcA, oppA, SbBS512_E0355, nagZ, ddpX, SbBS512_E1559, ampD, amiA, amiC, amiB, anmK, SbBS512_E1558, pepD, dacB, mepA, pbpG, SbBS512_E2924, mltC, slt, mltA, mltB, mltE, mpl

Subsystem: Murein Recycling